ESCRT-I complex, VPS37D-MVB12A variant
Organism: Homo sapiens
Complex Portal accession: CPX-7148
Assembly: Heterotetramer

The ESCRT machinery, consisting of ESCRT-0 (this complex), -I, -II (CPX-2506), -III (CPX-329) and -IV (VPS4A/B complex, CPX-338) has been implicated in membrane scission steps, transforming a single, continuous bilayer into two distinct bilayers, either from within the neck of a vesicle budding away from the cytoplasm or from within a membrane tubule, while segregating cargo throughout the process. Membrane fission processes include: a) the sorting of multivesicular bodies (MVB) in the endocytic pathway; cargoes destined for inclusion into the MVB pathway are covalently modified with ubiquitin, recognized by ubiquitin-binding domains in the early ESCRTs (ESCRT-0, -I, and -II) and sequestered into endosomal microdomains that bud into the endosome as intralumenal vesicles aided by ESCRT-III, b) downregulation of cell-surface receptors, c) repair of plasma membrane wounds, d) abscission of the cellular bridge during cytokineses, d) nuclear envelope sealing by annular fusion and e) budding of virions (especially HIV-1) from the plasma membrane. The ESCRT machinery seems to play an indirect role in the proper functioning of cellular polarity and migration, the miRNA machinery and gene expression regulation. ESCRT-0 binds to and clusters ubiquitinated cargo for delivery into MVBs, and recruits clathrin, ubiquitin ligases, and deubiquitinating enzymes. ESCRT-0 recruits ESCRT-I which engages ESCRT-II to nucleate ESCRT-III polymerization. VPS4A/B complex, also known as ESCRT-IV, disassembles ESCRT-III to recycle its subunits. The ESCRT-III complex facilitates changes in membrane architecture by oligomerizing to form spiral, filament-like tubules, accumulation of which is associated with membrane constriction and fission. Disassembly of ESCRT-III by VPS4A/B may be a required step for fission.

Properties: TSG101, VPS37, and MVB12 assemble into a stalk that consists in part of an unusual antiparallel coiled-coil. TSG101, VPS28, and VPS37 form a headpiece region consisting of three pairs of antiparallel helices, one pair from each subunit, spread out in the shape of a fan. A binary TSG101-VPS37 complex is required to create a high affinity MVB12A binding site. There is some evidence of selectivity of pairings of VPS37 and MVB12/UBAP1 family members within ESCRT-I.

Gene Ontology: ESCRT I complex (GO:0000813); endosome membrane (GO:0010008); multivesicular body assembly (GO:0036258); protein transport to vacuole involved in ubiquitin-dependent protein catabolic process via the multivesicular body sorting pathway (GO:0043328); membrane fission (GO:0090148)

Components:
VPS37D (Vacuolar protein sorting-associated protein 37D, UniProt Q86XT2), 1 copy
MVB12A (Multivesicular body subunit 12A, UniProt Q96EY5), 1 copy
TSG101 (Tumor susceptibility gene 101 protein, UniProt Q99816), 1 copy
VPS28 (Vacuolar protein sorting-associated protein 28 homolog, UniProt Q9UK41), 1 copy

Reactome: R-HSA-184398
Evidence: biological system reconstruction evidence based on paralogy evidence used in manual assertion (ECO:0005546)
References: PMID 32424346, PMID 17145965, PMID 18005716